TRIM9 (tripartite motif containing 9)
Signalling relations curated in SPIKE. Organism: Homo sapiens.

Interacts with: EXOC1 (Y2H) [PMID 17043677, 17145710]; NCF1C (IP) [PMID 16189514]; RPL4 (Y2H) [PMID 17145710]; SNAP25 (IP) [PMID 16189514]; VASP (IP) [PMID 16189514]; NCF1 (Y2H) [PMID 16189514]; BTRC (IP) [PMID 16189514]